1-O-alkyl-2,3-diacyl-sn-glycerol (cpd40767) in ModelSEED biochemistry

formula C5H5O5R3, charge 0; SMILES *OC[C@H](COC(*)=O)OC(*)=O

ChEBI 76585

Formed in:
- 1-O-alkyl-2-acyl-sn-glycerol + an acyl-CoA <=> CoA + 1-O-alkyl-2,3-diacyl-sn-glycerol (rxn51164)
Consumed in:
- H2O + 1-O-alkyl-2,3-diacyl-sn-glycerol <=> Carboxylic acid + 1-O-alkyl-3-acyl-sn-glycerol (rxn51994)
- H2O + 1-O-alkyl-2,3-diacyl-sn-glycerol <=> Carboxylic acid + 1-O-alkyl-2-acyl-sn-glycerol (rxn51996)